L-lactate oxidase
KEGG ortholog K10530
Symbol: lctO
EC: 1.1.3.2

## Functional classification
- KEGG Orthology (KO) > Not Included in Pathway or Brite > Unclassified: metabolism > Enzymes with EC numbers
- Enzymes > 1. Oxidoreductases > 1.1  Acting on the CH-OH group of donors > 1.1.3  With oxygen as acceptor > 1.1.3.2  L-lactate oxidase

## Cross-references
- COG: COG1304

## References
- Gibello A et al. Cloning and analysis of the L-lactate utilization genes from Streptococcus iniae. Appl Environ Microbiol 65:4346-50 (1999) doi:10.1128/AEM.65.10.4346-4350.1999
- Maeda-Yorita K et al. L-lactate oxidase and L-lactate monooxygenase: mechanistic variations on a common structural theme. Biochimie 77:631-42 (1995) PMID:8589073
